Candidate Homo sapiens genes, from OCR of the figure and alias matching: DKK1, LRP6, LRP5, CTNNB1, WIF1, GSK3B, APC, LGR5, RNF43, ZNRF3

Caption: The Canonical Wnt/β-catenin signaling pathway. In the absence of Wnt ligands or in the presence of Wnt antagonists such as DKK1, WIF1, or SFRPs, the Wnt signaling pathway is kept in the off state by the dynamic degradation of β-catenin mediated by the β-catenin destruction complex. This multiprotein complex is composed of the scaffolding proteins AXIN1/2 and APC and the kinases CK1α and GSK3β. The two kinases sequentially phosphorylate β-catenin, targeting it for proteasomal degradation. Conversely, when Wnt ligands bind the FZD/LRP co-receptor complex, the β-catenin destruction complex is disassembled. Consequently, β-catenin accumulates in the cytoplasm and translocates to the nucleus, where it displaces co-repressors bound to TCF/LEF transcription factors, thereby initiating Wnt-target gene expression. R-spondins can amplify Wnt ligand response and increase cellular sensitivity to Wnt ligands by inhibiting the recycling of FZD receptors.
Paper: Wnt Signaling in the Breast: From Development to Disease. Willy Antoni Abreu de Oliveira, et al. Front Cell Dev Biol. 2022;10:884467. PMC9157790, F2
Pathway figure: Wnt Signaling in the Breast: From Development to Disease
